L-amino-acid oxidase (IL4I1, UniProt Q96RQ9)

Organism: Homo sapiens
Cofactors: FAD
EC: 1.4.3.2

Function:
Lysosomal L-amino-acid oxidase with highest specific activity with phenylalanine. May play a role in lysosomal antigen processing and presentation (By similarity).

Reactions catalysed:
L-Aspartic acid + Water + Oxygen <=> Oxalacetic acid + Ammonia + Hydrogen peroxide
L-Methionine + Water + Oxygen => 2-Oxo-4-methylthiobutanoic acid + Ammonia + Hydrogen peroxide
L-Phenylalanine + Water + Oxygen => Phenylpyruvic acid + Ammonia + Hydrogen peroxide
L-Tyrosine + Water + Oxygen => 4-Hydroxyphenylpyruvic acid + Ammonia + Hydrogen peroxide